# Death-associated protein kinase 2 (gene DAPK2, UniProt Q9UIK4, HMDBP01151, locus 15q22.31); also called DAP kinase 2, DAP-kinase-related protein 1, DRP-1

Organism: Homo sapiens
EC: 2.7.11.1
Location: Cytoplasm
General function: Involved in protein kinase activity
Specific function: Calcium/calmodulin-dependent serine/threonine kinase which acts as a positive regulator of apoptosis
Domains: Pkinase (PF00069)

## Associated metabolites
Calcium; Magnesium; Adenosine triphosphate; ADP

## Gene Ontology
Function: binding; protein serine/threonine kinase activity; protein kinase activity; transferase activity, transferring phosphorus-containing groups; nucleoside binding; purine nucleoside binding; adenyl nucleotide binding; adenyl ribonucleotide binding; atp binding; kinase activity; transferase activity; catalytic activity
Process: protein amino acid phosphorylation; metabolic process; cellular metabolic process; phosphorus metabolic process; phosphate metabolic process; phosphorylation

## References
PMID 15489334, PMID 18669648, PMID 17081983, PMID 17344846, PMID 10376525, PMID 10629061, PMID 11230133